Text mining of the figure suggests these Homo sapiens genes: DES, SMS, SPHK1, SPHK2, CERK

Caption: Biosynthesis of ceramide, sphingosine-1-phosphate, and ceramide-1-phosphate (a). Chemical structures of sphingolipids (b). Ceramide is the central sphingolipid molecule of sphingolipid metabolic pathways. Three major pathways are responsible to produce ceramide. Ceramide is produced by de novo pathway in the ER with a series of enzymatic reactions. Ceramide is produce from SM by SMase action. The salvage pathway generates ceramide from sphingosine that generates from the metabolism of complex sphingolipids. Ceramide is now can be converted to C1P by CERK enzyme. Ceramide can be converted to sphingosine by ceramidase. Sphingosine is now phosphorylated by sphingosine kinases to form S1P. S1P can be converted back to sphingosine by SPPase or can be irreversibly broken down by sphingosine phosphate lyase (SPL) to ethanolamine phosphate and 2-trans hexadecenal for phosphatidylethanolamine and glycerolipids, respectively.
Paper: The Role of Sphingosine-1-Phosphate and Ceramide-1-Phosphate in Inflammation and Cancer. Nitai C. Hait, et al. Mediators Inflamm. 2017;2017:4806541. PMC5705877, Figure 1
Pathway figure: Biosynthesis of ceramide, sphingosine-1-phosphate, and ceramide-1-phosphate (a)
